Regulator: STK38
Type: protein
Organism: Homo sapiens
Identifier: Q15208
Protein name: Serine/threonine-protein kinase 38

Targets:
STK38 up-regulates the activity of AAK1 by phosphorylation at Ser637. PMID 22445341
STK38 up-regulates the activity of HEY1 by phosphorylation at Ser68. PMID 27129302
STK38 up-regulates the activity of PANX2 by phosphorylation at Ser514. PMID 22445341
STK38 up-regulates the activity of PI4KB by phosphorylation at Ser277. PMID 22445341
STK38 up-regulates the activity of RAB11FIP5 by phosphorylation at Ser307. PMID 22445341
STK38 up-regulates the activity of RAB3IP by phosphorylation at Ser288. PMID 22445341
STK38 up-regulates the activity of RBM24 by phosphorylation. PMID 28322254
STK38 up-regulates STK38 by phosphorylation at Thr444, Ser281, Thr74. PMID 12493777, PMID 16314523
STK38 up-regulates the activity of XPO1 by phosphorylation at Ser1055. PMID 31544310
STK38 down-regulates the quantity of CDC25A by phosphorylation at Ser76. PMID 25936524
STK38 destabilizes CDKN1A by phosphorylation at Ser146. PMID 21262772
STK38 down-regulates the activity of MYC by phosphorylation. PMID 23178486
STK38 down-regulates the activity of YAP1 by phosphorylation at Ser109, Ser127. PMID 25601544